Specific mechanisms by which exercise improves mitochondrial dysfunction in HF
Reprogramming heart failure: physiological orchestration and mechanistic decoding of exercise benefits. Longfei  Xu, et al. BMC Cardiovasc Disord. 2026;26(NA). PMC12821964, F1

Specific mechanisms by which exercise improves mitochondrial dysfunction in HF. Exercise promotes mitochondrial biogenesis by activating key signalling pathways such as AMPK/PGC-1α, thereby finely regulating the dynamic equilibrium between mitochondrial fusion and fission to optimise network architecture. It also facilitates the timely clearance of dysfunctional organelles through enhanced mitochondrial autophagy (e.g., via the PINK1/Parkin pathway). Internally, exercise effectively restores electron transport chain activity and enhances the flow of multiple substrates—including fatty acids and amino acids—into the tricarboxylic acid cycle. This facilitates efficient ATP production, thereby reversing the energy crisis and contractile dysfunction in failing hearts

Candidate Homo sapiens genes, from OCR of the figure and alias matching: SIRT1, YY1, SIRT3, FUNDC1, OPA1, MPC1, PINK1, MFN2, MFN1, BECN1, C3, MTOR, ULK1, ALG13, ATG7, ATG3
